Possible Drosophila melanogaster genes, matched automatically to the figure's text: fliE, Myd88, imd

Caption: Pathogens and innate immune signalling for autophagy induction in flies and mammals. Autophagy is induced by the infection of intracellular bacteria and some kind of viruses. In flies, PGN of invasive bacteria is detected by PGRPs inside cells, which provokes autophagy independent from Toll pathway and Imd pathway. Viral glycoprotein (VSV-G) causes autophagy induction via unidentified sensor. In mammals, NLRs detect bacterial PGN in the cytosol of infected cells to induce autophagy independent from RIP2, while TLRs on the cell plasma membrane also involved in the activation of autophagy via NF-κB signalling pathway. Sindbis virus infection causes autophagy in mice, although the pathogen sensors involved for the induction has yet not been clarified.
Paper: Intracellular recognition of pathogens and autophagy as an innate immune host defence. Tamaki Yano, et al. J Biochem. 2011 Aug;150(2):143-149. PMC3202912, F1
Pathway figure: Pathogens and innate immune signalling for autophagy induction in flies and mammals
